Category: golgi cis cisterna
Organism: Homo sapiens
Source: LOCATE, location

Members (6):
- ATL1, B4GALNT2, B4GALT7, TMED10, TNFRSF17, TP53